Indications and considerations for kidney biopsy: an overview of clinical considerations for the non-specialist
Indications and considerations for kidney biopsy: an overview of clinical considerations for the non-specialist. Katherine L Hull, et al. Clin Med (Lond). 2022 Jan;22(1):34-40. PMC8813013, F1

Haematuria assessment pathway, adapted from NICE urological cancers clinical knowledge summary and NICE chronic kidney disease guidelines. ACR = albumin–creatinine ratio; DRE = digital rectal examination; eGFR = estimated glomerular filtration rate; NICE = National Institute for Health and Care Excellence; PCR = protein–creatinine ratio; PSA = prostate specific antigen; 2WW = 2-week wait; UTI = urinary tract infection.
